14-methyl-pentadecanoyl-ACP (cpd11569) in ModelSEED biochemistry

formula C27H51N2O8PRS, charge -2, mass 595.0

Formed in:
- NADPH + H+ + 14-methyl-trans-pentadec-2-enoyl-ACP <=> NADP + 14-methyl-pentadecanoyl-ACP (rxn05432, EC 1.3.1.0)
- NADH + H+ + 14-methyl-trans-pentadec-2-enoyl-ACP <=> NAD + 14-methyl-pentadecanoyl-ACP (rxn05450, EC 1.3.1.0)
Consumed in:
- CoA + 2 H+ + 14-methyl-pentadecanoyl-ACP <=> fa6coa + ACP (rxn05456, EC 2.3.1.0)